flumethrin
Haemaphysalis longicornis, Comparative Toxicogenomics Database, MeSH C041392

Effects on cell and tissue processes:
- flumethrin results in decreased glutathione transferase activity (PMID 30092823)
